pyrithione
Mus musculus, Comparative Toxicogenomics Database, MeSH C008704

Pyrithione analog results in increased expression of mRNA:
- Hmox1, Mt1 (PMID 23085594)

Interactions in context:
- pyrithione inhibits the reaction [Lipopolysaccharides results in increased expression of CD86] (PMID 17126599)
- [Zinc co-treated with pyrithione] promotes the reaction [HGF protein results in increased expression of PCNA mRNA] (PMID 22374166)
- [Zinc co-treated with pyrithione] results in increased phosphorylation of MAPK1 protein (PMID 20201035)
- [Zinc co-treated with pyrithione] results in increased phosphorylation of MAPK3 protein (PMID 20201035)
- [Zinc co-treated with pyrithione] results in decreased activity of PTPN1 protein (PMID 22374166)
